Scheme highlighting the pathophysiology of neurodegenerative disorders and post-ischemic consequences along with indicating the underlying mechanism of neuroprotective action of algal compounds
Neuroprotective Potentials of Marine Algae and Their Bioactive Metabolites: Pharmacological Insights and Therapeutic Advances. Md. Abdul Hannan, et al. Mar Drugs. 2020 Jul;18(7):347. PMC7401253, F5

A scheme highlighting the pathophysiology of neurodegenerative disorders and post-ischemic consequences along with indicating the underlying mechanism of neuroprotective action of algal compounds. The numeric symbols indicate the points of pharmacological action that include (1) inhibition of cytokine secretion from activated microglia by fucoxanthin, fucosterol, fucoidan, dieckol, phlorofucofuroeckol and bieckol, κ-carrageenan, floridoside and seleno-polymannarate, (2) attenuation of inflammatory response via inhibition of NF-κB pathway by eckol, dieckol and 8,8-bieckol, (3) priming of antioxidant defense system via activation of Nrf2/ARE pathway (blocking interaction between Nrf2 and Keap1) by fucoxanthin, fucoidan and zonarol, (4) Reduction of apoptosis via inhibiting pro-apoptotic JNK/Erk pathway by dimethylsulfoniopropionate and κ-carrageenan-derived pentasaccharide, (5) Inhibition of glutamate-induced Ca2+ influx via blocking extrasynaptic GluN2B by fucoidan and tramiprosate, (6) Activation of BDNF-dependent pro-survival pathway via inducing PI3K/Akt or TrkB/ERK signaling by fucoxanthin and fucosterol, (7) Attenuation of I/R-injury via preventing excitotoxic depolarization by C-phycocyanin, (8) Inhibition of nNOS sequestration by tramiprosate, (9) proteasomal degradation by fucoidan, (10) Induction of autophagy/mitophagy by fucoxanthin, (11) anticholinesterase activity by fucoidan, fucoxanthin, dieckol and phlorofucofuroeckol, (12) anti-amyloidogenesis via blocking β-secretase activity by fucoxanthin, fucosterol and glycoprotein, and (13) Aβ-clearance via enhancing the transcription of ApoE and ABC transporters genes by fucosterol, saringasterol, and alginate-derived oligosaccharide. NF-κB/p50-pp65, nuclear factor kappa-light-chain-enhancer of activated B cells; Nrf2, nuclear factor erythroid 2-related factor 2; ARE, antioxidant response element; IkB, inhibitor of NF-κB; Keap1, Kelch-like ECH-associated protein 1; JNK, c-Jun N-terminal kinases; GluN2B, N-methyl D-aspartate receptor subtype 2B; PI3K, phosphoinositide 3-kinases; Akt, protein kinase B; MEK1/2, mitogen-activated protein kinase kinase; ERK, extracellular signal-regulated kinases; TrkB, tropomyosin receptor kinase B; CREB, cAMP-response element binding protein; CRE, cAMP response elements; BDNF, Brain-derived neurotrophic factor; AChE, acetylcholinesterase; Ach, acetylcholine; ABCA1, ATP-binding cassette transporter A1; nNOS, neuronal nitric oxide synthase; ROS, reactive oxygen species; ψ, mitochondrial membrane potential.

Text mining of the figure suggests these Homo sapiens genes: ACHE, APOE, BDNF
Text mining of the figure suggests these Mus musculus genes: Ache, Apoe, ras, 106821731, Bdnf, Pd, Ad
